Progesterone
Organism: Homo sapiens

Receptors in cell-cell communication lists:
- PGR (Progesterone receptor): listed by MEBOCOST, MetaLinksDB; metabolite nuclear receptor; metabolite activation; metabolite binding; score 999; metabolite inhibition
- ABCG2 (Broad substrate specificity ATP-binding cassette transporter ABCG2): listed by MetaLinksDB; metabolite inhibition; score 965; metabolite activation
- AR (Androgen receptor): listed by MetaLinksDB; metabolite binding; score 996; metabolite activation
- CATSPER1 (Cation channel sperm-associated protein 1): listed by MetaLinksDB; metabolite activation
- CATSPER2 (Cation channel sperm-associated protein 2): listed by MetaLinksDB; metabolite activation
- CATSPER3 (Cation channel sperm-associated protein 3): listed by MetaLinksDB; metabolite activation
- CATSPER4 (Cation channel sperm-associated protein 4): listed by MetaLinksDB; metabolite activation
- EGFR (Epidermal growth factor receptor): listed by MetaLinksDB; metabolite activation; score 913
- ESR1 (Estrogen receptor): listed by MetaLinksDB; metabolite binding; score 995; metabolite inhibition; metabolite activation
- ESR2 (Estrogen receptor beta): listed by MetaLinksDB; metabolite binding; score 966; metabolite inhibition
- ESRRA (Steroid hormone receptor ERR1): listed by MetaLinksDB; metabolite binding; score 511
- ESRRB (Steroid hormone receptor ERR2): listed by MetaLinksDB; metabolite binding; score 441
- ESRRG (Estrogen-related receptor gamma): listed by MetaLinksDB; metabolite binding; score 441
- KCNA5 (Potassium voltage-gated channel subfamily A member 5): listed by MetaLinksDB; metabolite inhibition; score 700
- KCNU1 (Potassium channel subfamily U member 1): listed by MetaLinksDB; metabolite inhibition; score 983
- NR0B1 (Nuclear receptor subfamily 0 group B member 1): listed by MetaLinksDB; metabolite binding; score 511
- NR0B2 (Nuclear receptor subfamily 0 group B member 2): listed by MetaLinksDB; metabolite binding; score 441
- NR1H2 (Oxysterols receptor LXR-beta): listed by MetaLinksDB; metabolite binding; score 482
- NR1H3 (Oxysterols receptor LXR-alpha): listed by MetaLinksDB; metabolite binding; score 482
- NR1H4 (Bile acid receptor): listed by MetaLinksDB; metabolite binding; score 441
- NR1I2 (Nuclear receptor subfamily 1 group I member 2): listed by MetaLinksDB; metabolite binding; score 971; metabolite activation
- NR1I3 (Nuclear receptor subfamily 1 group I member 3): listed by MetaLinksDB; metabolite binding; score 676
- NR2C1 (Nuclear receptor subfamily 2 group C member 1): listed by MetaLinksDB; metabolite binding; score 441
- NR2C2 (Nuclear receptor subfamily 2 group C member 2): listed by MetaLinksDB; metabolite binding; score 441
- NR2E1 (Nuclear receptor subfamily 2 group E member 1): listed by MetaLinksDB; metabolite binding; score 488
- NR2F1 (COUP transcription factor 1): listed by MetaLinksDB; metabolite binding; score 496
- NR2F2 (COUP transcription factor 2): listed by MetaLinksDB; metabolite binding; score 582
- NR2F6 (Nuclear receptor subfamily 2 group F member 6): listed by MetaLinksDB; metabolite binding; score 486
- NR3C1 (Glucocorticoid receptor): listed by MetaLinksDB; metabolite binding; score 991
- NR3C2 (Mineralocorticoid receptor): listed by MetaLinksDB; metabolite inhibition; metabolite binding; score 984; metabolite activation
- NR5A1 (Steroidogenic factor 1): listed by MetaLinksDB; metabolite activation; score 831
- NR6A1 (Nuclear receptor subfamily 6 group A member 1): listed by MetaLinksDB; metabolite binding; score 441
- OPRK1 (Kappa-type opioid receptor): listed by MetaLinksDB; metabolite binding; score 835; metabolite activation
- OXTR (Oxytocin receptor): listed by MetaLinksDB; metabolite inhibition; score 966
- PPARD (Peroxisome proliferator-activated receptor delta): listed by MetaLinksDB; metabolite binding; score 494
- PPARG (Peroxisome proliferator-activated receptor gamma): listed by MetaLinksDB; metabolite binding; score 556
- RARA (Retinoic acid receptor alpha): listed by MetaLinksDB; metabolite binding; score 486
- RARB (Retinoic acid receptor beta): listed by MetaLinksDB; metabolite binding; score 441
- RARG (Retinoic acid receptor gamma): listed by MetaLinksDB; metabolite binding; score 441
- RXRA (Retinoic acid receptor RXR-alpha): listed by MetaLinksDB; metabolite binding; score 511
- RXRB (Retinoic acid receptor RXR-beta): listed by MetaLinksDB; metabolite binding; score 441
- RXRG (Retinoic acid receptor RXR-gamma): listed by MetaLinksDB; metabolite binding; score 482
- SLC15A4 (Solute carrier family 15 member 4): listed by MetaLinksDB; metabolite activation
- SLC22A1 (Solute carrier family 22 member 1): listed by MetaLinksDB; metabolite inhibition; score 768
- SLC22A3 (Solute carrier family 22 member 3): listed by MetaLinksDB; metabolite inhibition; score 725
- SLC22A9 (Organic anion transporter 7): listed by MetaLinksDB; metabolite inhibition; score 726
- THRA (Thyroid hormone receptor alpha): listed by MetaLinksDB; metabolite binding; score 441
- THRB (Thyroid hormone receptor beta): listed by MetaLinksDB; metabolite binding; score 441
- TRPC5 (Short transient receptor potential channel 5): listed by MetaLinksDB; metabolite inhibition
- VDR (Vitamin D3 receptor): listed by MetaLinksDB; metabolite binding; score 896; metabolite activation